N-(9Z-octadecenoyl)-sphing-4-enine (cpd40944) in ModelSEED biochemistry

formula C36H69NO3, charge 0; SMILES CCCCCCCC/C=C\CCCCCCCC(=O)N[C@@H](CO)[C@H](O)/C=C/CCCCCCCCCCCCC; InChIKey OBFSLMQLPNKVRW-RHPAUOISSA-N

Synonyms: (9Z)-N-[(2S,3R,4E)-1,3-dihydroxyoctadec-4-en-2-yl]octadec-9-enamide; C18:1 Cer; Cer(d18:1/18:1(9Z)); N-(9Z-octadecenoyl)-ceramide; N-(oleoyl)-ceramide; N-[(9Z)-octadecenoyl]sphing-4-enine; N-[(9Z)-octadecenoyl]sphingosine; N-oleoylsphing-4-enine

ChEBI 77996

Formed in:
- Cholesterol + beta-D-glucosyl-N-(9Z-octadecenoyl)-sphing-4E-enine <=> Cholesteryl-beta-D-glucoside + N-(9Z-octadecenoyl)-sphing-4-enine (rxn54446)
- Cholesterol + beta-D-xylosyl-(1<->1')-N-(9Z-octadecenoyl)-sphing-4-enine <=> cholesteryl 3-beta-D-xyloside + N-(9Z-octadecenoyl)-sphing-4-enine (rxn56887)
Consumed in:
- H2O + N-(9Z-octadecenoyl)-sphing-4-enine <=> Sphingoid + Oleate (rxn51363)
- UDP-xylose + N-(9Z-octadecenoyl)-sphing-4-enine <=> UDP + H+ + beta-D-xylosyl-(1<->1')-N-(9Z-octadecenoyl)-sphing-4-enine (rxn56886)